Phenylacetate degradation (PW250842)

Organism: Klebsiella electrica
Category: Metabolic

Description:
Phenylacetate degradation involves multiple enzymatic reactions that allow the bacterium to use phenylacetate as a carbon and energy source. Due to its hydrophobic nature, phenylacetate can enter bacterial cells via passive diffusion across the cell membrane. Once inside the cell, the enzyme phenylacetate-CoA ligase activates phenylacetate, converting it to phenylacetyl-CoA. This intermediate passes through several enzymatic processes, including oxidation, hydration, and cleavage, to produce metabolites like acetyl-CoA and succinyl-CoA, which then enter the citrate cycle for energy generation and biosynthesis.

Proteins:
Phenylacetate-coenzyme A ligase; 2,3-dehydroadipyl-CoA hydratase; 3-hydroxybutyryl-CoA dehydrogenase

Genes in the diagram:
paaK, paaE, paaG, paaZ, paaJ, paaF, mmgB

Compounds and other labels in the diagram:
(3S)-3-Hydroxyadipyl-CoA; 2-(1,2-Epoxy-1,2-dihydrophenyl)acetyl-CoA; 2-Oxepin-2(3H)-ylideneacetyl-CoA; 3-Oxo-5,6-dehydrosuberyl-CoA; 3-Oxo-5,6-dehydrosuberyl-CoA semialdehyde; 3-Oxoadipic acid; 3-Oxoadipyl-CoA; 5-Carboxy-2-pentenoyl-CoA; Acetyl-CoA; Adenosine monophosphate; Adenosine triphosphate; Coenzyme A; Diphosphoric acid; Hydrogen Ion; NAD; NADH; NADP; NADPH; Oxygen; Phenylacetic acid; Phenylacetyl-CoA; Protein; Succinic acid; Succinyl-CoA; Water